Characterised fungal biosynthetic genes: panepoxydone (FunBGCs)

Organism: Panus rudis CGMCC 5.34

Genes, in cluster order
- panH (WJQ78194.1; 541 aa, +): cytochrome P450 monooxygenase PanH

References: PMID 37852936